N-Methylmorpholine-N-oxide degradation pathway (EAWAG Biocatalysis/Biodegradation Database)

N-Methylmorpholine-N-oxide Pathway Map
N-Methylmorpholine-N-oxide (MMO) is a common industrial solvent used in the production of cellulose fibers. Currently, it is the only such compound known that has the ability to solvate cellulose for downstream utilization in fiber production (Meister et al., 1998). It is an integral component of the Lyocell process used for such previously mentioned purposes (Konkin et al., 2008). The highly polar nature of MMO provides an excellent solvent for disruption of the extensive hydrogen-bonded network formed by carbohydrate polymers (Kuo et al., 2009). MMO has also been shown to be useful in the production of biofuels; pretreatment of cellulosic biomass such as sugarcane with the compound was shown to increase the degree of downstream enzymatic hydrolysis for improved yields following fermentation (Konkin et al., 2008).
Until the discovery of certain microbial species that contain the machinery to metabolize N-methylmorpholine-N-oxide, this compound was thought to be environmentally persistent (Meister et al., 1998). Strains of E. coli have the ability to initiate the biotransformation of MMO to N-methylmorpholine (Iobbi-Nivol et al., 1996). Subsequent conversion to morpholine then enables its complete metabolism by strains of Mycobacterium via glycolate-ethanolamine pathways (Sielaff et al., 2001 and Schrader et al., 2000).
Organisms known to start this pathway: Escherichia coli.

Reactions in order from the starting compound:
1. N-Methylmorpholine-N-oxide (C[N+]1([O-])CCOCC1) + NADH + H+ => N-Methylmorpholine (CN1CCOCC1) + NAD+ + H2O; catalysed by trimethylamine-N-oxide reductase (EC 1.6.6.9); rule bt0408: tri-substituted Amine N-oxide to tertiary Amine; reference: Iobbi-Nivol C, Pommier J, Simala-Grant J, Mejean V, Giordano G. Biochim Biophys Acta (1996) 1294(1): 77-82.
2. N-Methylmorpholine (CN1CCOCC1) + H2O + FAD => Formaldehyde (C=O) + Morpholine (C1COCCN1) + FADH2; catalysed by trimethylamine dehydrogenase (EC 1.5.8.2); rule bt0063: tertiary Amine to secondary Amine + Aldehyde or Ketone; reference: Meister G, Wechsler M. Biodegradation (1998) 9(2): 91-102.
Shares reactions with the pathways: Morpholine.

Text map:
         N-Methylmorpholine-N-oxide
 	          E. coli
                     |
                     |
                     | trimethylamine-N-oxide
                     | reductase
                     |
                     |
                     v
            N-Methylmorpholine
                     |
                     | trimethylamine
                     | dehydrogenase
                     |
                     +----------------------------+
                     |                            |
                     v                            v
                Morpholine                   Formaldehyde
                     |                            |
                     |                            |
                     |                            |
                     |                            |
                     v                            v
		   to the		     Intermediary
	         Morpholine 	              Metabolism
		  Pathway 			(KEGG)